MNXR206230: reaction in the MetaNetX namespace

Reaction: 1-Docosahexaenoylglycerophosphocholine [side 1] + H(+) [side 2] + ADP [side 2] + phosphate [side 2] = 1-Docosahexaenoylglycerophosphocholine [side 2] + ATP [side 2] + H2O [side 2]
Mass and charge balanced. Transport between compartments.
Compounds:
- 1-Docosahexaenoylglycerophosphocholine (MNXM1560701; vmhM:pcholdoc_hs), C34H59NO7P, charge 1, SMILES CCCCCCC=CCC=CCC=CCC=CCC=CCC=CCCC(=O)OCC(O)COP(=O)(O)OCC[N+](C)(C)C
- H(+) (MNXM1; mnx:PROTON), H, charge 1, SMILES [H+]
- ADP (MNXM40333; chebi:456216), C10H12N5O10P2, charge -3, SMILES NC1=NC=NC2=C1N=CN2[C@@H]1O[C@H](COP(=O)([O-])OP(=O)([O-])[O-])[C@@H](O)[C@H]1O
- phosphate (MNXM9; chebi:43474), HO4P, charge -2, SMILES [H]OP(=O)([O-])[O-]
- ATP (MNXM3; chebi:30616), C10H12N5O13P3, charge -4, SMILES NC1=NC=NC2=C1N=CN2[C@@H]1O[C@H](COP(=O)([O-])OP(=O)([O-])OP(=O)([O-])[O-])[C@@H](O)[C@H]1O
- H2O (WATER; mnx:WATER), H2O, charge 0, SMILES [H]O[H]

The same reaction in each source database:
- VMH PCHOLDOC_HSABCt: Water [cytosol] + ATP [cytosol] + 1-Docosahexaenoylglycerophosphocholine [cytosol] => h [cytosol] + ADP [cytosol] + hydrogenphosphate [cytosol] + 1-Docosahexaenoylglycerophosphocholine [extracellular]
